CRMP1: innate immunity interactions
Curated in InnateDB. Organism: Homo sapiens.

- CCL18 interacts with CRMP1 (physical association). two hybrid, PMID 16169070